Organism: Rattus norvegicus
Source: CORUM
Cell line: rat brain
Purification: coimmunoprecipitation
Reference: PMID 10429208

Subunits (2):
- Kcna4 (potassium voltage-gated channel subfamily A member 4): Potassium voltage-gated channel subfamily A member 4
- Kcna1 (potassium voltage-gated channel subfamily A member 1): Potassium voltage-gated channel subfamily A member 1

Complex: Potassium channel complex (Kcna1, Kcna4)
K+ channels from the Kv1 subfamily contain four alpha-subunits and combinations from Kv1.1-1.6. The alpha subunit compositions of Kv1.1-containing K+ channel subtypes fractionated from rat brain were investigated. Immunoprecipitation and dissociated cross-linked proteins with IgG specific for each of the alpha-subunits identified Kv1.1, 1.2 and 1.4; this led to assemblies of Kv1.1/1.2 and 1.1/1.4 being established. Kv1. 2-enriched channels, purified from rat brain by chromatography on immobilized DTXi, contained Kv1.1, 1.2 and 1.6 indicating an additional Kv1.1-containing oligomer (Kv1.1/1.2/1.6); the notable lack of Kv1.4 excludes a Kv1.1/1.2/1.4 combination.
Synonyms: Kv1.1-Kv1.4 complex
Functions: potassium channel activity; potassium channel complex; potassium ion transmembrane transport; voltage-gated potassium channel complex
